# KTN1
Type: protein
Organism: Homo sapiens
Identifier: Q86UP2
Protein name: Kinectin

Targets:
- KTN1 up-regulates KIF5B by binding. PMID 15316074
- KTN1 increases the expression of EGFR by transcriptional regulation (indirect). PMID 30683916